SynGO synapse annotation of Cdk5
GO-CAM causal activity model. Organism: Rattus norvegicus.
Rationale: Immunofluorescence of rat neuromuscular junctions shows that CDK5 is colocalized with postsynaptic acetylcholine receptors. 9/2/2018 Pim - The data in Fig.2 do not resolve the postsynapse from other synaptic compartments. In order to reach this conclusion the authors integrate gene expression and functional data on CDK5 regulating nAChR expression in myotubes.. Experimental description: Methods: Immunohistochemical analysis. The rat muscle sections (10 μm) were collected from various developmental stages and after nerve injury as previously described
Gene products: Cdk5

Annotated activities:
1. activity of Cdk5 [confocal microscopy, immunodetection assay: PMID 11276227]
   occurs in: postsynapse (part of neuromuscular junction) [PMID 11276227]